Pharmacogenomics Variability of Lipid-Lowering Therapies in Familial Hypercholesterolemia
Pharmacogenomics Variability of Lipid-Lowering Therapies in Familial Hypercholesterolemia. Nagham N. Hindi, et al. J Pers Med. 2021 Sep;11(9):877. PMC8468752, F1

Scheme representing the cholesterol metabolism pathway and pharmacological targets for classical and novel lipid-lowering therapies (generated with BioRender.com). Unique hepatic and intestinal transporters (ABCG5 and ABCG8) release bile acids, phospholipids, and cholesterol into the biliary system. Inversely, the NPC1L1 protein modulates cholesterol returning to hepatocytes. Ezetimibe inhibits cholesterol entry into the intestine and liver by the NPC1L1 transporter. Next, chylomicrons are generated through the assembly of TG, cholesterol, and ApoB-48, and released into the blood circulation (see intestinal lipoproteins pathway). The speed-limiting enzyme of endogenous cholesterol synthesis, HMGCR (see hepatic lipoproteins pathway), is inhibited via statins. The activated bempedoic acid decreases the hepatic synthesis of acetyl CoA and cholesterol catabolism by blocking the ACL protein. ApoB-100, phospholipid, ApoC-III, and cholesterol assembly into VLDL depends on the activity of MTP, which is blocked by lomitapide. The degradation of hepatic messenger ribonucleic acid (mRNA) transcript of ApoB-100 and ApoC-III is mediated by mipomersen and gemcabene, respectively. The heteroexchange of TGs and cholesteryl esters between ApoB-lipoproteins particles relies on CETP activity, which is blocked by CETP inhibitors such as anacetrapib. LDLR interacts and removes LDL-cholesterol from the blood circulation with the assistance of LDLRAP1. Lysosomal catabolism of LDLR is mediated by PCSK9. Anti-PCSK9 antibodies, including evolocumab, alirocumab, and inclisiran inhibit the endogenous production and release of PCSK9. Evinacumab blocks the inhibition of hepatic lipoprotein lipase activity by ANGPTL3. Abbreviations: ApoB-48/100, Apolipoprotein B protein member 48 & 100; ApoC-III, Apolipoprotein C protein, member III; ApoE, Apolipoprotein E protein; HDL, High-density lipoprotein cholesterol; LDL, low-density lipoprotein; VLDL, very-low-density lipoprotein; TG, triglyceride; LDLR, LDL-receptor; LDLRAP1, LDLR-adaptor protein, member 1; ABCG2, atp-binding cassette, subfamily g, member 2; HMGCR, β-hydroxy-β-methylglutaryl Coenzyme A Reductase; NPC1L1, Niemann-Pick C1-like 1 transporter protein; ACL, adenosine triphosphate citrate lyase; MTP, microsomal triglyceride transfer protein; LPL, lipoprotein lipase; CETP, cholesteryl ester transfer protein; ANGPTL3, angiopoietin-like protein 3; PCSK9, proprotein convertase subtilin/kexin 9 protein.

Candidate Homo sapiens genes, from OCR of the figure and alias matching: ABCG5, APOE, ABCG2, HMGCR, LPL, ANGPTL3, PCSK9, CETP
